# C4-dicarboxylic acid cycle, NADP - malic enzyme type
KEGG module M00172
Class: Pathway modules > Energy metabolism > Carbon fixation

[Reaction steps]
(1) Phosphoenolpyruvate => Oxaloacetate. Orthophosphate + Oxaloacetate <=> H2O + Phosphoenolpyruvate + CO2 (R00345, EC 4.1.1.31); catalysed by phosphoenolpyruvate carboxylase (ppc, K01595). Genes: Arabidopsis PPC1, PPC4, PPC2, PPC3; E. coli ppc.
(2) Oxaloacetate => (S)-Malate. (S)-Malate + NADP+ <=> Oxaloacetate + NADPH + H+ (R00343, EC 1.1.1.299, 1.1.1.82); catalysed by malate dehydrogenase (NADP+) (K00051). Genes: Arabidopsis AT5G58330.
(3) (S)-Malate => Pyruvate + CO2. (S)-Malate + NADP+ <=> Pyruvate + CO2 + NADPH + H+ (R00216, EC 1.1.1.40); catalysed by malate dehydrogenase (oxaloacetate-decarboxylating)(NADP+) (maeB, K00029). Genes: human ME3, ME1; Arabidopsis NADP-ME4, NADP-ME1, NADP-ME2, NADP-ME3; E. coli maeB.
(4) Pyruvate => Phosphoenolpyruvate. ATP + Pyruvate + Orthophosphate <=> AMP + Phosphoenolpyruvate + Diphosphate (R00206, EC 2.7.9.1); catalysed by pyruvate, orthophosphate dikinase (ppdK, K01006). Genes: Arabidopsis PPDK.

[Required orthologs, block by block]
(1) phosphoenolpyruvate carboxylase (ppc, K01595)
(2) malate dehydrogenase (NADP+) (K00051)
(3) malate dehydrogenase (oxaloacetate-decarboxylating)(NADP+) (maeB, K00029)
(4) pyruvate, orthophosphate dikinase (ppdK, K01006)

[Logical definition]
K01595 K00051 K00029 K01006

[Organisms with the complete set]
  173 genomes: Plants 173
  Including Arabidopsis thaliana (thale cress)

[Pathways]
  Pyruvate metabolism (map00620)
  Carbon fixation in photosynthetic organisms (map00710)
  Metabolic pathways (map01100)
  Microbial metabolism in diverse environments (map01120)
  Carbon metabolism (map01200)
